cylindrospermopsin
Sus scrofa, Comparative Toxicogenomics Database, MeSH C089595

Cylindrospermopsin results in decreased expression of mRNA:
- DAB2, LRP2 (PMID 33689780)

Cylindrospermopsin results in decreased uptake of protein:
- ALB (PMID 33689780)

Cylindrospermopsin results in increased expression of mRNA:
- ATP1A1 (PMID 33689780)

Effects on cell and tissue processes:
- cylindrospermopsin results in increased necrotic cell death, in Kidney Tubules, Proximal, Cell Line (PMID 33689780)
